Caption: A schematic overview of male reproductive development and a proposed model for cold stress response during pollen development. A male reproductive organ consists of an anther (yellow) with a filament (green). Inside the anther, reproductive cells can be found (orange). The regulatory pathway response to cold stress during pollen development as proposed by (Liu et al. 2024) is surrounded by a schematic representation of male reproductive development
Paper: Auxin treatments protect male reproductive development against cold stress. Joke De Jaeger-Braet, et al. Plant Physiol. 2024 Jun;195(2). PMC11142335, F1
Pathway figure: Schematic overview of male reproductive development and a proposed model for cold stress response during pollen development
